superpathway of microbial D-galacturonate and D-glucuronate degradation

Organisms with evidence: Escherichia coli str. K-12 substr. MG1655, Aspergillus niger, Thermotoga maritima, Paraglaciecola sp. T6c, Dickeya dadantii 3937, Streptococcus agalactiae NEM316, Saccharolobus solfataricus P2, Thermoproteus tenax, Salmonella enterica subsp. enterica serovar Typhimurium str. 14028S, Agrobacterium fabrum str. C58, Pseudomonas syringae, Pseudomonas putida, Acinetobacter baylyi ADP1, Pseudomonas simiae, Sulfurisphaera tokodaii, Methylorubrum extorquens AM1, Haloferax volcanii, Caulobacter vibrioides CB15, Saccharolobus solfataricus, Trichoderma reesei
Source: MetaCyc
The source copy stores no step order; order and directions below are inferred from shared metabolites.

Identifier: PWY-6516
Pathway class: Sugar Derivative Degradation
Sub-pathways: D-galactarate degradation I; D-galacturonate degradation I; D-glucarate degradation I; D-galacturonate degradation II; D-galacturonate degradation IV; D-galactarate degradation II; D-glucarate degradation II; D-glucuronate degradation II; 4-deoxy-L-threo-hex-4-enopyranuronate degradation; D-fructuronate degradation; beta-D-glucuronide and D-glucuronate degradation
Expected taxonomic range: Fungi; Bacteria
Key reactions: D-galacturonate dehydrogenase; D-galacturonate reductase; D-glucarolactone cycloisomerase; galactarate dehydratase; D-glucarate dehydratase; 5-dehydro-4-deoxy-D-glucuronate isomerase; 2-dehydro-3-deoxy-D-gluconate 5-dehydrogenase

Steps:
1. a β-D-glucuronoside + H2O => D-glucopyranuronate + an alcohol (EC 3.2.1.31; BETA-GLUCURONID-RXN)
   enzyme: β-D-glucuronidase [Escherichia coli], encoded by uidA (b1617); located in cytosol
   enzyme: β-glucuronidase [Aspergillus niger], encoded by An02g11890
2. D-glucopyranuronate <=> aldehydo-D-glucuronate (RXN-14693; spontaneous)
3. aldehydo-D-glucuronate <=> D-fructuronate (EC 5.3.1.12; GLUCUROISOM-RXN)
   enzyme: D-glucuronate isomerase [Thermotoga maritima], encoded by uxaC (TM_0064)
   enzyme: D-glucuronate isomerase [Escherichia coli], encoded by uxaC (b3092); cofactors: Zn2+; inhibited by Cu2+, 2-mercaptoethanol, o-phenanthroline, EDTA, p-chloromercuribenzoate, Zn2+, L-cysteine, NaCN; located in cytosol
4. D-fructuronate + NADH + H+ <=> D-mannonate + NAD+ (EC 1.1.1.57; MANNONOXIDOREDUCT-RXN)
   enzyme: D-mannonate dehydrogenase [Thermotoga maritima], encoded by uxuB (TM_0068)
   enzyme: D-mannonate oxidoreductase [Escherichia coli], encoded by uxuB (b4323); activated by Zn2+, Mn2+, Mg2+, Ca2+; inhibited by p-chloromercuribenzoate (noncompetitive), ATP (competitive), NAD+ (competitive); located in cytosol
5. D-mannonate => H2O + 2-dehydro-3-deoxy-D-gluconate (EC 4.2.1.8; MANNONDEHYDRAT-RXN)
   enzyme: D-mannonate dehydratase [Escherichia coli], encoded by uxuA (b4322); activated by D-tagaturonate, D-altronate, D-galacturonate, Mn2+, Fe2+, D-glucuronate; inhibited by p-chloromercuribenzoate, mannonic amide (noncompetitive), glucuronamide (noncompetitive), o-phenanthroline, D-gluconate (competitive), D-mannitol (competitive), D-sorbitol (competitive); located in cytosol
   enzyme: D-mannonate dehydratase [Thermotoga maritima], encoded by uxuA (TM_0069)
6. D-galactopyranuronate <=> aldehydo-D-galacturonate (RXN-14753; spontaneous)
7. aldehydo-D-galacturonate <=> D-tagaturonate (EC 5.3.1.12; GALACTUROISOM-RXN)
   enzyme: D-galacturonate isomerase [Escherichia coli], encoded by uxaC (b3092); inhibited by NaCN, L-cysteine, EDTA, p-chloromercuribenzoate, Zn2+, Cu2+, o-phenanthroline, 2-mercaptoethanol; located in cytosol
   enzyme: D-galacturonate isomerase [Thermotoga maritima], encoded by uxaC (TM_0064)
8. H+ + NADH + D-tagaturonate <=> NAD+ + D-altronate (EC 1.1.1.58; ALTRO-OXIDOREDUCT-RXN)
   enzyme: tagaturonate reductase [Escherichia coli], encoded by uxaB (b1521); inhibited by D-fructuronate (noncompetitive), D-mannonate (noncompetitive), p-chloromercuribenzoate; located in cytosol
9. D-altronate => H2O + 2-dehydro-3-deoxy-D-gluconate (EC 4.2.1.7; ALTRODEHYDRAT-RXN)
   enzyme: D-altronate dehydratase [Escherichia coli], encoded by uxaA (b3091); activated by Fe2+, Mn2+; inhibited by D-arabinonate (competitive); located in cytosol
10. 2-dehydro-3-deoxy-D-gluconate + NAD+ <=> 3-deoxy-D-glycero-2,5-hexodiulosonate + NADH + H+ (EC 1.1.1.127; 1.1.1.127-RXN)
   enzyme: 2-keto-3-deoxy-D-gluconate dehydrogenase [Escherichia coli], encoded by kduD (b2842); located in cytosol
   enzyme: 2,5-didehydro-3-deoxy-L-galactonate 5-reductase [Paraglaciecola sp. T6c], encoded by Patl_2552
   enzyme: 2-dehydro-3-deoxy-D-gluconate 5-dehydrogenase [Dickeya dadantii], encoded by kduD (Dda3937_04595); activated by Ca2+; inhibited by p-chloromercuribenzoate, Ag+, NADH
   enzyme: 2-dehydro-3-deoxy-D-gluconate 5-dehydrogenase [Streptococcus agalactiae NEM316], encoded by dhuD (Q8E370)
   follows step 5
11. 3-deoxy-D-glycero-2,5-hexodiulosonate <=> 5-dehydro-4-deoxy-D-glucuronate (EC 5.3.1.17; 5.3.1.17-RXN)
   enzyme: 4-deoxy-L-threo-5-hexosulose-uronate ketol-isomerase [Dickeya dadantii], encoded by kduI (Dda3937_03727)
   enzyme: 5-dehydro-4-deoxy-D-glucuronate isomerase [Streptococcus agalactiae NEM316], encoded by dhuI (Q8E369)
   enzyme: 5-dehydro-4-deoxy-D-glucuronate isomerase [Escherichia coli], encoded by kduI (b2843); located in cytosol
   enzyme: 5-dehydro-4-deoxy-D-glucuronate isomerase, gene not recorded
12. 5-dehydro-4-deoxy-D-glucuronate <=> 4-deoxy-L-threo-hex-4-enopyranuronate (EC 4.2.99.25; RXN-16475; spontaneous)
13. 2-dehydro-3-deoxy-D-gluconate + ATP => H+ + 2-dehydro-3-deoxy-D-gluconate 6-phosphate + ADP (EC 2.7.1.178, 2.7.1.45; DEOXYGLUCONOKIN-RXN)
   enzyme: 2-dehydro-3-deoxygluconokinase [Sulfolobus solfataricus], encoded by kdgK (SSO3195); cofactors: Mg2+
   enzyme: 2-dehydro-3-deoxygluconate kinase [Paraglaciecola sp. T6c], encoded by kdgK (Patl_1969)
   enzyme: 2-dehydro-3-deoxy-D-gluconate kinase [Dickeya dadantii], encoded by kdgK (Dda3937_02001)
   enzyme: 2-keto-3-deoxy-gluconate kinase, gene not recorded
   enzyme: 2-keto-3-deoxygluconate kinase [Thermotoga maritima], encoded by kdgK (Q9WXS2)
   enzyme: 2-dehydro-3-deoxygluconokinase [Escherichia coli], encoded by kdgK (b3526); cofactors: Mn2+; located in cytosol
   enzyme: 2-dehydro-3-deoxygluconokinase [Thermoproteus tenax], encoded by kdgK
   follows step 5, 9
14. 2-dehydro-3-deoxy-D-gluconate 6-phosphate => D-glyceraldehyde 3-phosphate + pyruvate (EC 4.1.2.55, 4.1.2.14; KDPGALDOL-RXN)
   enzyme: 2-keto-3-deoxygluconate 6-phosphate aldolase [Escherichia coli], encoded by eda (b1850); inhibited by D-glyceraldehyde 3-phosphate (competitive), D-gluconate 6-phosphate (competitive); located in cytosol
   enzyme: 2-dehydro-3-deoxy-D-gluconate-6-phosphate aldolase [Dickeya dadantii], encoded by kdgA (Dda3937_03573)
   enzyme: 2-dehydro-3-deoxy-phosphogluconate aldolase [Salmonella enterica subsp. enterica serovar Typhimurium str. 14028S], encoded by dgaF (STM14_4543)
   enzyme: 2-dehydro-3-deoxy-phosphogluconate aldolase [Thermotoga maritima], encoded by TM0066 (Q9WXS1)
   enzyme: 2-dehydro-3-deoxy-phosphogluconate aldolase [Paraglaciecola sp. T6c], encoded by eda (Patl_0974)
   enzyme: 2-dehydro-3-deoxy-D-gluconate-6-phosphate D-glyceraldehyde-3-phosphate-lyase (pyruvate-forming), gene not recorded (protein 2-keto-3-deoxy-(6-phospho)-gluconate aldolase subunit)
   enzyme: 2-dehydro-3-deoxy-phosphogluconate aldolase [Thermoproteus tenax], encoded by kdgA
15. β-D-galacturonate + NAD+ => D-galactaro-1,5-lactone + NADH + H+ (EC 1.1.1.203; URONATE-DEHYDROGENASE-RXN)
   enzyme: D-galacturonate dehydrogenase [Agrobacterium tumefaciens], encoded by udh (Atu3143)
   enzyme: D-galacturonate dehydrogenase [Pseudomonas syringae], encoded by udh (PSPTO_1053); inhibited by NADH (competitive), adenine, AMP, ADP, cyclic-AMP, NADPH, adenosine, N-ethylmaleimide, Hg2+, ATP, p-chloromercuribenzoate
16. D-galactaro-1,5-lactone => D-galactaro-1,4-lactone (EC 5.4.1.4; RXN-15901)
   enzyme: D-galactarolactone isomerase [Agrobacterium tumefaciens], encoded by gli (Atu3138)
17. D-galactaro-1,4-lactone => 5-dehydro-4-deoxy-D-glucarate + H+ (EC 5.5.1.27; RXN-15902)
   enzyme: D-galactarolactone cycloisomerase [Agrobacterium tumefaciens], encoded by gci (Atu3139); cofactors: Mg2+
18. β-D-glucuronate + NAD+ => D-glucaro-1,5-lactone + NADH + H+ (EC 1.1.1.203; RXN-11407)
   enzyme: D-glucuronate dehydrogenase [Pseudomonas syringae], encoded by udh (PSPTO_1053)
   enzyme: D-glucuronate dehydrogenase [Agrobacterium tumefaciens], encoded by udh (Atu3143)
19. D-glucaro-1,5-lactone => D-glucaro-1,4-lactone (EC 5.4.1.4; RXN-15905; spontaneous)
20. D-glucaro-1,4-lactone => 5-dehydro-4-deoxy-D-glucarate + H+ (EC 5.5.1.27; RXN-15907)
   enzyme: D-glucarolactone cycloisomerase [Agrobacterium tumefaciens], encoded by gci (Atu3139); cofactors: Mg2+
21. galactarate => 5-dehydro-4-deoxy-D-glucarate + H2O (EC 4.2.1.42; GALACTARDEHYDRA-RXN)
   enzyme: D-galactarate dehydratase, gene not recorded
   enzyme: galactarate dehydratase [Escherichia coli], encoded by garD (b3128); cofactors: Fe2+; activated by 2-mercaptoethanol; inhibited by diphosphate, citrate, cacodylate, phosphate, potassium cyanide; located in cytosol
22. D-glucarate => 5-dehydro-4-deoxy-D-glucarate + H2O (EC 4.2.1.40; GLUCARDEHYDRA-RXN)
   enzyme: D-glucarate dehydratase [Pseudomonas putida], encoded by gudD (P42206); cofactors: Mg2+
   enzyme: D-glucarate dehydratase [Acinetobacter sp. ADP1], encoded by gudD (ACIAD0128)
   enzyme: D-glucarate dehydratase [Escherichia coli], encoded by gudD (b2787); cofactors: Mg2+; inhibited by galactarate, xylarohydroxamate (competitive), Co2+, Mn2+, D-idarate, 4-deoxy-D-glucarate (competitive), p-chloromercuriphenylsulfonate, L-tartrate; located in cytosol
23. 5-dehydro-4-deoxy-D-glucarate <=> pyruvate + tartronate semialdehyde (EC 4.1.2.20; KDGALDOL-RXN)
   enzyme: α-dehydro-β-deoxy-D-glucarate aldolase [Escherichia coli], encoded by garL (b3126); cofactors: Mg2+; inhibited by hydrogen cyanide, 3-deoxy-α-D-manno-2-octulosonate (competitive), a hexuronate, diphosphate, 2-dehydro-3-deoxy-D-gluconate 6-phosphate (competitive), a hexaric acid, EDTA, fluoride, a pentaric acid, bromide, a tetrarate, ketodeoxyheptonate, D-glucarate, 2-keto-D-gluconate (competitive), chloride, nitrate, a xylarate, galactarate, a hexonic acid, acetate; located in cytosol
   follows step 17, 20, 21
24. tartronate semialdehyde + NAD(P)H + H+ => (R)-glycerate + NAD(P)+ (EC 1.1.1.60; TSA-REDUCT-RXN)
   enzyme: tartronate semialdehyde reductase [Escherichia coli], encoded by garR (b3125); located in cytosol
25. (R)-glycerate + ATP => H+ + 2-phospho-D-glycerate + ADP (EC 2.7.1.165; GKI-RXN)
   enzyme: glycerate 2-kinase [Escherichia coli], encoded by glxK (b0514), garK (b3124); located in cytosol
   enzyme: glycerate 2-kinase, gene not recorded; activated by ammonium (allosteric), K+ (allosteric)
   enzyme: glycerate 2-kinase [Pseudomonas simiae], encoded by PS417_13970 (A0A1N7UI49)
   enzyme: glycerate 2-kinase, gene not recorded
   enzyme: glycerate 2-kinase [Sulfolobus tokodaii], encoded by ST2037 (STK_20370); cofactors: Co2+
   enzyme: glycerate 2-kinase [Methylobacterium extorquens], encoded by gckA; located in cytosol
26. H+ + 5-dehydro-4-deoxy-D-glucarate => CO2 + H2O + 2,5-dioxopentanoate (EC 4.2.1.41; 4.2.1.41-RXN)
   enzyme: 5-dehydro-4-deoxy-D-glucarate dehydratase [Acinetobacter sp. ADP1], encoded by kdgD (ACIAD0130)
   enzyme: 5-dehydro-4-deoxy-D-glucarate dehydratase, gene not recorded; inhibited by iodoacetamide, iodoacetate, p-chloromercuriphenylsulfonate
   follows step 17, 20, 21, 22
27. 2,5-dioxopentanoate + H2O + NADP+ => 2-oxoglutarate + NADPH + 2 H+ (EC 1.2.1.26; 25-DIOXOVALERATE-DEHYDROGENASE-RXN)
   enzyme: α-ketoglutarate semialdehyde dehydrogenase [Haloferax volcanii], encoded by HVO_B0039
   enzyme: 2,5-dioxovalerate dehydrogenase [Caulobacter crescentus], encoded by xylA (A0A0H3C801)
   enzyme: 2,5-dioxopentanoate dehydrogenase [Sulfolobus solfataricus], encoded by dopDH (SSO3117)
   enzyme: α-ketoglutaric semialdehyde dehydrogenase, encoded by lhpG (Q88NF5)
   enzyme: α-ketoglutarate semialdehyde dehydrogenase [Acinetobacter sp. ADP1], encoded by ACIAD0131
28. aldehydo-D-galacturonate + NADPH + H+ => aldehydo-L-galactonate + NADP+ (EC 1.1.1.365; RXN-11151)
   enzyme: D-galacturonate reductase, gene not recorded
   enzyme: D-galacturonate reductase [Aspergillus niger], encoded by GAAA (A8DRH9)
   enzyme: D-galacturonate reductase [Trichoderma reesei], encoded by GAR1 (Q3ZFI7)
   follows step 6
29. aldehydo-L-galactonate => 2-dehydro-3-deoxy-L-galactonate + H2O (EC 4.2.1.146; RXN-11380)
   enzyme: L-galactonate dehydratase [Trichoderma reesei], encoded by LGD1 (Q0QWS4); inhibited by EDTA
   enzyme: L-galactonate dehydratase, gene not recorded
   enzyme: L-galactonate dehydratase [Aspergillus niger], encoded by GAAB
30. 2-dehydro-3-deoxy-L-galactonate <=> L-glyceraldehyde + pyruvate (EC 4.1.2.54; RXN-11381)
   enzyme: 2-keto-3-deoxy-L-galactonate aldolase [Trichoderma reesei], encoded by LGA1 (A6Y9S5)
31. L-glyceraldehyde + NADPH + H+ => glycerol + NADP+ (EC 1.1.1.372; RXN-11382)
   enzyme: L-glyceraldehyde reductase [Trichoderma reesei], encoded by GLD1 (Q0GYU5)

Genes (41): uidA, An02g11890, uxaC, uxuB, uxuA, uxaB, uxaA, kduD, Patl_2552, dhuD, kduI, dhuI, kdgK, eda, kdgA, dgaF, TM0066, udh, gli, gci, garD, gudD, garL, garR, glxK, PS417_13970, garK, ST2037, gckA, kdgD, HVO_B0039, xylA, dopDH, lhpG, ACIAD0131, GAAA, GAR1, LGD1, GAAB, LGA1, GLD1
